Site of action for tyrosine kinase inhibitors (TKI) and monoclonal antibodies (mAb) in the EGFR signaling pathway
The Escalating Role of Epidermal Growth Factor Receptor Inhibitors in Cancer Management. Dwight D. Kloth, et al. P T. 2010 Apr;35(4):219-229. PMC2873720, F1

Site of action for tyrosine kinase inhibitors (TKI) and monoclonal antibodies (mAb) in the EGFR signaling pathway. ECM = extracellular matrix; EGFR = epidermal growth factor receptor. (From Harari PM, Huang SM. Semin Radiat Oncol 2002; 12[3 Suppl 2]:2126. Reproduced with permission of Elsevier.)
